# Tetrahomomethionine
KEGG compound C17225
Also called: L-Tetrahomomethionine

## Properties
- Formula: C9H19NO2S
- Exact mass: 205.1137
- Mol weight: 205.32

## Reactions
- 2-Oxo-8-methylthiooctanoic acid + L-Amino acid <=> Tetrahomomethionine + 2-Oxo acid (R08638, EC 2.6.1.-)
- Tetrahomomethionine + 2 [Reduced NADPH---hemoprotein reductase] + 2 Oxygen <=> 7-Methylthioheptanaldoxime + 2 [Oxidized NADPH---hemoprotein reductase] + CO2 + 3 H2O (R08673, EC 1.14.14.42)

## Pathways
- 2-Oxocarboxylic acid metabolism (map01210)

## Cross-references
- PubChem: 96023633
- NIKKAJI: J2.806.043B
